# PI4K GAMMA 1, phosphoinositide 4-kinase gamma 1 (Arabidopsis thaliana)

Lipid-related gene in the LIPID MAPS Proteome Database (LMP010789). Gene ID 818683. UniProt O22199.

Synonyms: ATPI4K GAMMA 1; phosphoinositide 4-kinase gamma 1; PI4K GAMMA 1; T20B5.5; T20B5_5
Alternate names: phosphoinositide 4-kinase gamma 1
EC Number: 2.7.1.67
Catalytic Activity: ATP + 1-phosphatidyl-1D-myo-inositol = ADP + 1-phosphatidyl-1D-myo-inositol 4-phosphate.
Function: The phosphorylation of phosphatidylinositol (PI) to PI4P is the first committed step in the generation of phosphatidylinositol 4,5-bisphosphate (PIP2), a precursor of the second messenger inositol 1,4,5-trisphosphate (InsP3). {ECO:0000250}.
Similarity: Belongs to the PI3/PI4-kinase family. Type II PI4K subfamily. {ECO:0000305}.
Similarity: Contains 1 PI3K/PI4K domain. {ECO:0000305}.
GO function: 1-phosphatidylinositol 4-kinase activity (IEA)
Domains: Phosphatidylinositol 3-/4-kinase, catalytic domain